Pathway figure: Cyclin-dependent kinase (CDK) 5 (A) and Insulin-like growth factor (IGF)-1 signaling pathways (B) among 2,102 differentially expressed genes due to intramammary infection with Streptococcus uberis
Paper: Gene network and pathway analysis of bovine mammary tissue challenged with Streptococcus uberis reveals induction of cell proliferation and inhibition of PPARγ signaling as potential mechanism for the negative relationships between immune response and lipid metabolism. Kasey M Moyes, et al. BMC Genomics. 2009;10:542-542. PMC2784807, F3
Candidate Homo sapiens genes, from OCR of the figure and alias matching: NGF, LPP, PIGL, ATR, PAK1, IGF1, APP, IGF1R
Candidate Mus musculus genes, from OCR of the figure and alias matching: Ngf, Lpp, Pigl, Atr, Pak1, da, App, ras, Igf1r, nt

Caption: Cyclin-dependent kinase (CDK) 5 (A) and Insulin-like growth factor (IGF)-1 signaling pathways (B) among 2,102 differentially expressed genes due to intramammary infection with Streptococcus uberis. Red/pink denotes up-regulation and green denotes down-regulation of the gene.
